Reaction: NADH + H(+) + 3-methylsulfanylpropanal = 3-methylthiopropanol + NAD(+)
Mass and charge balanced.

The same reaction in each source database:
- MetaCyc: methionol + NAD+ <= 3-(methylsulfanyl)propanal + NADH + H+
- ModelSEED: NAD + 3-hydroxypropyl methyl sulfide = NADH + H+ + MTAL
- ModelSEED: NADH + H+ + MTAL = NAD + 3-hydroxypropyl methyl sulfide

Names: RXN-7706.c; RXN-7706.m; RXN-7706.d; RXN-7706.e; RXN-7706.n; alcohol dehydrogenase
EC numbers: 1.1.1.1 (alcohol dehydrogenase)
Source identifiers: MetaCyc RXN-7706, ModelSEED rxn24405, ModelSEED rxn24406, ModelSEED rxn28357, ModelSEED rxn38431, ModelSEED rxn38432
MetaNetX MNXR122007
